Pathway: peptidyl-diphthamide biosynthesis
Organism: Gibberella zeae (strain ATCC MYA-4620 / CBS 123657 / FGSC 9075 / NRRL 31084 / PH-1) (Wheat head blight fungus) (Fusarium graminearum)

Class: Protein modification

Member: 2-(3-amino-3-carboxypropyl)histidine synthase subunit 1, gene DPH1, UniProt Q4IQ72, EC 2.5.1.108
  L-histidyl-[translation elongation factor 2] + S-adenosyl-L-methionine = 2-[(3S)-amino-3-carboxypropyl]-L-histidyl-[translation elongation factor 2] + S-methyl-5'-thioadenosine + H(+) [RHEA:36783]
  Cofactors: [4Fe-4S] cluster
  Location: Cytoplasm
  Function: Catalyzes the first step of diphthamide biosynthesis, a post-translational modification of histidine which occurs in elongation factor 2. DPH1 and DPH2 transfer a 3-amino-3-carboxypropyl (ACP) group from S-adenosyl-L-methionine (SAM) to a histidine residue, the reaction is assisted by a reduction system comprising DPH3 and a NADH-dependent reductase, predominantly CBR1.
Member: 2-(3-amino-3-carboxypropyl)histidine synthase subunit 2, gene DPH2, UniProt Q4I5M4
  Cofactors: [4Fe-4S] cluster
  Location: Cytoplasm
  Function: Required for the first step of diphthamide biosynthesis, a post-translational modification of histidine which occurs in elongation factor 2. DPH1 and DPH2 transfer a 3-amino-3-carboxypropyl (ACP) group from S-adenosyl-L-methionine (SAM) to a histidine residue, the reaction is assisted by a reduction system comprising DPH3 and a NADH-dependent reductase, predominantly CBR1 (By similarity). Facilitates the reduction of the catalytic iron-sulfur cluster found in the DPH1 subunit (By similarity).
  Evidence for the pathway: by similarity
Member: Diphthamide biosynthesis protein 3, gene DPH3, UniProt Q4I9U7
  [3Fe-4S](1+)-[protein] + Fe(2+)-[Dph3] = [3Fe-4S](0)-[protein] + Fe(3+)-[Dph3] [RHEA:71235]
  2 [3Fe-4S](0)-[protein] + 2 Fe(2+)-[Dph3] + NADH = 2 [4Fe-4S](1+)-[protein] + 2 [Dph3] + NAD(+) + H(+) [RHEA:71239]
  Cofactors: Fe(2+)
  Location: Cytoplasm. Nucleus
  Evidence for the pathway: by similarity
Member: Diphthamide biosynthesis protein 4, gene DPH4, UniProt Q4I7G0
  Location: Cytoplasm. Nucleus
  Function: Required for the first step of diphthamide biosynthesis, the transfer of 3-amino-3-carboxypropyl from S-adenosyl-L-methionine to a histidine residue. Diphthamide is a post-translational modification of histidine which occurs in elongation factor 2 (By similarity).
Member: Diphthine methyl ester synthase, gene DPH5, UniProt Q4HZI0, EC 2.1.1.314
  2-[(3S)-amino-3-carboxypropyl]-L-histidyl-[translation elongation factor 2] + 4 S-adenosyl-L-methionine = diphthine methyl ester-[translation elongation factor 2] + 4 S-adenosyl-L-homocysteine + 3 H(+) [RHEA:42652]
  Location: Cytoplasm
  Function: S-adenosyl-L-methionine-dependent methyltransferase that catalyzes four methylations of the modified target histidine residue in translation elongation factor 2 (EF-2), to form an intermediate called diphthine methyl ester. The four successive methylation reactions represent the second step of diphthamide biosynthesis.
